Complex: SCF E3 ubiquitin ligase complex, FBXO3 variant
Organism: Homo sapiens
Complex Portal accession: CPX-7881
Also called: SCF-FBX3 complex; SCF-FBXO3 complex; CRL1-FBXO3 complex
Assembly: Heterotetramer

E3 ubiquitin ligase which catalyzes the transfer of ubiquitin from an E2 enzyme to a substrate bound to a substrate receptor by promoting the formation of an isopeptide bond between the Ub carboxy-terminus and specific lysine side chains on the substrate. SCF-FBXO3 target proteins include FBXL2 (Q9UKC9/CPX-3292), thus promoting TNF receptor-associated factor (TRAF) signal transduction and cytokine gene transcription. May also regulate autoimmunity by ubiquitylating the transcriptional regulator AIRE (O43918).

Properties: The cullin protein (CUL1) acts as an assembly factor that provides a scaffold for assembly of a RING box-domain protein (RBX1), the adaptor protein (SKP1) and a substrate receptor. CUL1 consists of an N-terminal helical region that adopts a long stalk-like structure and binds the SKP1-F box protein, and a C-terminal globular domain that binds RBX1. CUL1 binds the SKP1-F box protein complex through the N-terminal portion of its first cullin repeat interacting with both SKP1 and the F-box motif

Gene Ontology: SCF ubiquitin ligase complex (GO:0019005); SCF-dependent proteasomal ubiquitin-dependent protein catabolic process (GO:0031146); ubiquitin binding (GO:0043130); ubiquitin protein ligase activity (GO:0061630); regulation of inflammatory response (GO:0050727)

Components:
- RBX1 (E3 ubiquitin-protein ligase RBX1, UniProt P62877), 1 copy
- SKP1 (S-phase kinase-associated protein 1, UniProt P63208), 1 copy
- CUL1 (Cullin-1, UniProt Q13616), 1 copy
- FBXO3 (F-box only protein 3, UniProt Q9UK99), 1 copy

EC: 2.3.2.27
PDB structures: 1LDJ
Evidence: biological system reconstruction evidence based on inference from background scientific knowledge used in manual assertion (ECO:0005547)
References: PMID 34445249, PMID 15520277, PMID 35127719